A biochemical reaction

[Equation]
all-trans-zeta-Carotene + 2 Acceptor <=> Lycopene + 2 Reduced acceptor

[Compounds]
Acceptor (C00028)
Reduced acceptor (C00030)
all-trans-zeta-Carotene (C05430, C40H60)
Lycopene (C05432, C40H56)

[Substrate-product pairs]
all-trans-zeta-Carotene / Lycopene (RC01959)

This reaction is all-trans-zeta-carotene:acceptor oxidoreductase.
KEGG reaction R09659

[Enzymes]
all-trans-zeta-carotene desaturase (EC 1.3.99.26)

[Comment]
two-step reaction (see R04798+R04800)

[Cross-references]
RHEA: 30622
